acetylene hydratase
EC 4.2.1.112
Class: Lyases > Carbon-oxygen lyases > Hydro-lyases
Systematic name: acetaldehyde hydro-lyase (acetylene-forming)
Also called: AH; acetaldehyde hydro-lyase

## Reaction
* acetaldehyde = acetylene + H2O

## Reactions in KEGG
* Acetaldehyde <=> Acetylene + H2O (R05380)

## Substrates
* acetaldehyde

## Products
* acetylene; H2O

## Pathways
* Chloroalkane and chloroalkene degradation (map00625)
* Microbial metabolism in diverse environments (map01120)

## Comment
* This is a non-redox-active enzyme that contains two molybdopterin guanine dinucleotide (MGD) cofactors, a tungsten centre and a cubane type [4Fe-4S] cluster [2].The tungsten centre binds a water molecule that is activated by an adjacent aspartate residue, enabling it to attack acetylene bound in a distinct hydrophobic pocket [2]. Ethylene cannot act as a substrate [1].

## Orthologs
* acetylene hydratase (ahy, K20625)

## History
* EC 4.2.1.112 created 2007

## References
* Rosner BM and Schink B. Purification and characterization of acetylene hydratase of Pelobacter acetylenicus, a tungsten iron-sulfur protein. J Bacteriol 177:5767-72 (1995) PMID:7592321
* Seiffert GB et al. Structure of the non-redox-active tungsten/[4Fe:4S] enzyme acetylene hydratase. Proc Natl Acad Sci U S A 104:3073-7 (2007) PMID:17360611
